A compound

Properties
- Formula: C44H62N10O10S2
- Exact mass: 954.4092
- Mol weight: 955.16
- Sequence: Tyr D-Met Phe His Leu Met Asp-NH2
- Type: Peptide

Pathways
- Opioid receptor agonists/antagonists (map07224)

The compound described above: Deltorphin A
KEGG compound C18010
Also called: Dermenkephalin

Cross-references
- CAS: 119975-64-3
- PubChem: 96024230
- ChEBI: 81455
